Organism: Bos taurus
Type: enzyme
EC: 3.1.3.74
General function: Involved in magnesium ion binding
Specific function: Phosphatase that has high activity toward pyridoxal 5'-phosphate (PLP). Also active at much lower level toward pyrophosphate, phosphoethanolamine (PEA), phosphocholine (PCho), phospho-l-tyrosine, fructose-6-phosphate, p-nitrophenyl phosphate, and h-glycerophosphate (By similarity).

Reactions
Phosphorylcholine => Choline

Associated metabolites
Magnesium; Pyridoxal 5'-phosphate

Pathways
Phospholipid Biosynthesis (SMP0087228)

Protein: Pyridoxal phosphate phosphatase PHOSPHO2 (gene PHOSPHO2, UniProt Q2KI06, BMDBP00223)